galactooligosaccharide degradation locus of Bifidobacterium longum (PUL0367)

Experimentally studied polysaccharide utilization locus (dbCAN-PUL).
Substrate: galactooligosaccharide
Direction: degradation
Organism: Bifidobacterium longum
Genome: AE014295.3, 1171511-1175802
Loci: BL0259-BL0261
Evidence: mass spectrometry
PMID: 18539808
CAZyme families: GH42
Paper: Differential transcriptional response of Bifidobacterium longum to human milk, formula milk, and galactooligosaccharide. 18539808, Appl Environ Microbiol. 2008 Aug;74(15):4686-94. doi: 10.1128/AEM.00122-08. Epub 2008 Jun 6.

In order to gain insight into the effects of human breast milk on the development of the intestinal bifidobacteria and associated health effects, the transcriptome of Bifidobacterium longum LMG 13197 grown in breast milk and formula milk containing galactooligosaccharides (GOS) and long-chain fructooligosaccharides was compared to that obtained in a semisynthetic medium with glucose. Total RNA was isolated from exponentially growing cells and hybridized to a clone library-based microarray. Inserts of clones with significant hybridization signals were sequenced and identified. The B. longum transcriptomes obtained during growth on human and formula milk were more similar to each other than to that obtained from growth in semisynthetic medium with glucose. Remarkably, there were only a few genes implicated in carbohydrate metabolism that were similarly upregulated during growth in both human and formula milk although oligosaccharides were added to the formula. Common highly upregulated genes notably included putative genes for cell surface type 2 glycoprotein-binding fimbriae that are implicated in attachment and colonization in the intestine. Genes involved in carbohydrate metabolism formed the dominant group specifically upregulated in breast milk and included putative genes for N-acetylglucosamine degradation and for metabolism of mucin and human milk oligosaccharides via the galactose/lacto-N-biose gene cluster. This supports the notion that the bifidogenic effect of human milk is to a great extent based on its oligosaccharides. The transcriptional effect of semisynthetic medium containing GOS, which, like human milk, contains a large amount of lactose and galactose, on the B. longum transcriptome was also studied and revealed substantial similarity with carbohydrate-utilization genes upregulated during growth in human milk. This knowledge provides leads to optimizing formula milk to better simulate the observed bifidogenic effects of human breast milk.

Genes in order:

BL0259 (bgaB), 1-2133 (-): CAZyme, GH42
BL0260, 2320-3327 (-): transporter, TC 3.A.1.1.48
BL0261, 3330-4292 (-): transporter, TC 3.A.1.1.48